# M1-family aminopeptidase
KEGG ortholog K13725
Symbol: PFAM1
EC: 3.4.11.-

## Functional classification
KEGG Orthology (KO) > Brite Hierarchies > Protein families: metabolism > Peptidases and inhibitors
Peptidases and inhibitors > Metallo peptidases > Family M1

## References
Florent I et al. A Plasmodium falciparum aminopeptidase gene belonging to the M1 family of zinc-metallopeptidases is expressed in erythrocytic stages. Mol Biochem Parasitol 97:149-60 (1998) PMID:9879894
